Nsun2 (MGI:MGI:107252)
Organism: Mus musculus
Type: Gene Ontology causal activity model

Annotated activities:
- Nsun2 acts causally upstream of or within hair follicle maturation [mutant phenotype: PMID 25340873]